Nicotinamide adenine dinucleotide metabolism in the immune response, autoimmunity and inflammageing
Nicotinamide adenine dinucleotide metabolism in the immune response, autoimmunity and inflammageing. Maria N. Navarro, et al. Br J Pharmacol. 2022 May;179(9):1839-1856. PMC9292562, F3

Nicotinamide adenine dinucleotide (NAD+) regulates the immune response. (a) NAD+ controls T cell survival. Increased levels of NAD+ induce apoptosis in naïve T cells and Tregs through the activation of ART2 and P2X7 receptors (P2X7R). CD38 action reduces NAD+ availability for ART2 and protects against NAD+‐induced apoptosis. (b) NAD+ levels regulate T cell activation. NAD+ precursors increase TCR‐mediated Ca2+ mobilisation via the TRPM2 channel, boosting cell proliferation and IL‐2 production. Accordingly, acute depletion of NAD+ by NAMPT inhibition reduced Ca2+ mobilisation. (c) NAD+ concentration affects T cell differentiation. SIRT1 inhibits Treg differentiation via FoxP3 inhibition, and promotes Th17 function via RORγt activation. Treatment with SIRT inhibitor NAM boosts Treg function while supresses Th17 differentiation. Lactate levels increase in glycolytic environments, promote NAD+ reduction to NADH and slows down the glycolytic flux. Lactate supress effector T cell proliferation, and NR administration restores T cell proliferation. In chronic inflammation, lactate uptake increases Th17 pro‐inflammatory markers. (d) NAD+ levels control macrophage activation. High dose of LPS induce TNF‐α production, inflammasome assembly and IL‐1β release by dendritic cells and macrophages. NAM supplementation reduced TNF‐α, and NAD+ precursors inhibited inflammasome and IL‐1β, preventing septic shock and death in mice. LPS challenge also induces a rapid decrease in NAD+ levels in macrophages through PARPs activation. The reduction in NAD+ levels was accompanied by increased NAMPT expression to maintain glycolysis and inflammatory function. NAMPT inhibition impaired the production of pro‐inflammatory mediators, and supplementation with NMN restored glycolysis in these conditions. Moreover, in resting, LPS‐activated and senescent macrophages, inhibition of the kynurenine pathway (KP) leads to reduced cellular NAD+ concentration, impaired respiration, increased glycolysis and inflammation. These defects were restored by exogenous addition of the NAD+ precursor NMN

Text mining of the figure suggests these Homo sapiens genes: CD38, TRPM2, NAMPT, FOXP3, IL1B
Text mining of the figure suggests these Mus musculus genes: Cd38, Trpm2, Nampt, Foxp3, nr
